Acetaminophen (part 8 of 20)
Mus musculus, Comparative Toxicogenomics Database, MeSH D000082

- PPARA affects the reaction [[Clofibrate co-treated with Acetaminophen] affects the expression of FKBP4 mRNA] (PMID 17585979)
- [Clofibrate co-treated with Acetaminophen] affects the expression of FLG mRNA (PMID 17585979)
- PPARA affects the reaction [[Clofibrate co-treated with Acetaminophen] affects the expression of FLG mRNA] (PMID 17585979)
- PANX1 gene mutant form inhibits the reaction [Acetaminophen results in increased expression of FLNA mRNA] (PMID 29246445)
- FLT1 protein affects the reaction [Acetaminophen results in decreased expression of IL6 mRNA] (PMID 21135413)
- FLT1 protein affects the reaction [Acetaminophen results in increased expression of HGF mRNA] (PMID 21135413)
- FLT1 protein affects the reaction [Acetaminophen results in increased expression of MMP9 mRNA] (PMID 21135413)
- FLT1 protein affects the reaction [Acetaminophen results in increased expression of MMP9 protein] (PMID 21135413)
- FLT1 protein affects the reaction [Acetaminophen results in increased expression of PECAM1 mRNA] (PMID 21135413)
- FLT1 protein affects the reaction [Acetaminophen results in increased expression of TNF mRNA] (PMID 21135413)
- [Clofibrate co-treated with Acetaminophen] affects the expression of FMO1 mRNA (PMID 17585979)
- PPARA affects the reaction [[Clofibrate co-treated with Acetaminophen] affects the expression of FMO1 mRNA] (PMID 17585979)
- NFE2L2 mutant form promotes the reaction [Acetaminophen results in increased expression of FMO3 mRNA] (PMID 25193093)
- NFE2L2 mutant form promotes the reaction [Acetaminophen results in increased expression of FMO3 protein] (PMID 25193093)
- PANX1 gene mutant form inhibits the reaction [Acetaminophen results in increased expression of FNDC3B mRNA] (PMID 29246445)
- [Clofibrate co-treated with Acetaminophen] affects the expression of FOS mRNA (PMID 17585979)
- MAP3K5 protein affects the reaction [Acetaminophen results in increased expression of FOS mRNA] (PMID 18700144)
- O(2)-vinyl-1-(pyrrolidin-1-yl)diazen-1-ium-1,2-diolate inhibits the reaction [Acetaminophen results in increased expression of FOS mRNA] (PMID 12540782)
- PPARA affects the reaction [[Clofibrate co-treated with Acetaminophen] affects the expression of FOS mRNA] (PMID 17585979)
- PPARA protein affects the reaction [Acetaminophen results in increased expression of FOS mRNA] (PMID 12958197)
- saikosaponin D inhibits the reaction [Acetaminophen results in increased expression of FOS mRNA] (PMID 25265579)
- MAP3K5 protein affects the reaction [Acetaminophen results in increased expression of FOSL2 mRNA] (PMID 18700144)
- [Clofibrate co-treated with Acetaminophen] affects the expression of FOXA3 mRNA (PMID 17585979)
- PPARA affects the reaction [[Clofibrate co-treated with Acetaminophen] affects the expression of FOXA3 mRNA] (PMID 17585979)
- [Clofibrate co-treated with Acetaminophen] affects the expression of FOXK1 mRNA (PMID 17585979)
- PPARA affects the reaction [[Clofibrate co-treated with Acetaminophen] affects the expression of FOXK1 mRNA] (PMID 17585979)
- [Clofibrate co-treated with Acetaminophen] affects the expression of FOXL1 mRNA (PMID 17585979)
- PPARA affects the reaction [[Clofibrate co-treated with Acetaminophen] affects the expression of FOXL1 mRNA] (PMID 17585979)
- [Clofibrate co-treated with Acetaminophen] affects the expression of FOXN1 mRNA (PMID 17585979)
- PPARA affects the reaction [[Clofibrate co-treated with Acetaminophen] affects the expression of FOXN1 mRNA] (PMID 17585979)
- [Clofibrate co-treated with Acetaminophen] affects the expression of FOXO3 mRNA (PMID 17585979)
- PPARA affects the reaction [[Clofibrate co-treated with Acetaminophen] affects the expression of FOXO3 mRNA] (PMID 17585979)
- PANX1 gene mutant form inhibits the reaction [Acetaminophen results in increased expression of FRK mRNA] (PMID 29246445)
- [Clofibrate co-treated with Acetaminophen] affects the expression of FUT7 mRNA (PMID 17585979)
- PPARA affects the reaction [[Clofibrate co-treated with Acetaminophen] affects the expression of FUT7 mRNA] (PMID 17585979)
- PANX1 gene mutant form inhibits the reaction [Acetaminophen results in decreased expression of FXYD1 mRNA] (PMID 29246445)
- [Clofibrate co-treated with Acetaminophen] affects the expression of FXYD2 mRNA (PMID 17585979)
- PPARA affects the reaction [[Clofibrate co-treated with Acetaminophen] affects the expression of FXYD2 mRNA] (PMID 17585979)
- [Clofibrate co-treated with Acetaminophen] affects the expression of FZD4 mRNA (PMID 17585979)
- PPARA affects the reaction [[Clofibrate co-treated with Acetaminophen] affects the expression of FZD4 mRNA] (PMID 17585979)
- [Clofibrate co-treated with Acetaminophen] affects the expression of G6PC1 mRNA (PMID 17585979)
- PANX1 gene mutant form promotes the reaction [Acetaminophen results in decreased expression of G6PC1 mRNA] (PMID 29246445)
- PPARA affects the reaction [[Clofibrate co-treated with Acetaminophen] affects the expression of G6PC1 mRNA] (PMID 17585979)
- PANX1 gene mutant form inhibits the reaction [Acetaminophen results in increased expression of G6PDX mRNA] (PMID 29246445)
- MAP3K5 protein affects the reaction [Acetaminophen results in increased expression of GAB2 mRNA] (PMID 18700144)
- GABRA3 mRNA affects the susceptibility to Acetaminophen (PMID 27530116)
- O(2)-vinyl-1-(pyrrolidin-1-yl)diazen-1-ium-1,2-diolate inhibits the reaction [Acetaminophen results in increased expression of GADD45A mRNA] (PMID 12540782)
- GADD45B protein affects the reaction [NR0B2 protein affects the reaction [Acetaminophen results in increased expression of GPT protein]] (PMID 29943110)
- NR0B2 protein affects the reaction [Acetaminophen results in increased expression of GADD45B mRNA] (PMID 29943110)
- [Clofibrate co-treated with Acetaminophen] affects the expression of GADD45G mRNA (PMID 17585979)
- PPARA affects the reaction [[Clofibrate co-treated with Acetaminophen] affects the expression of GADD45G mRNA] (PMID 17585979)
- [Clofibrate co-treated with Acetaminophen] affects the expression of GALK1 mRNA (PMID 17585979)
- PPARA affects the reaction [[Clofibrate co-treated with Acetaminophen] affects the expression of GALK1 mRNA] (PMID 17585979)
- [Clofibrate co-treated with Acetaminophen] affects the expression of GAR1 mRNA (PMID 17585979)
- PPARA affects the reaction [[Clofibrate co-treated with Acetaminophen] affects the expression of GAR1 mRNA] (PMID 17585979)
- [Clofibrate co-treated with Acetaminophen] affects the expression of GATA6 mRNA (PMID 17585979)
- PPARA affects the reaction [[Clofibrate co-treated with Acetaminophen] affects the expression of GATA6 mRNA] (PMID 17585979)
- [Clofibrate co-treated with Acetaminophen] affects the expression of GATM mRNA (PMID 17585979)
- PPARA affects the reaction [[Clofibrate co-treated with Acetaminophen] affects the expression of GATM mRNA] (PMID 17585979)
- [Clofibrate co-treated with Acetaminophen] affects the expression of GCK mRNA (PMID 17585979)
- PPARA affects the reaction [[Clofibrate co-treated with Acetaminophen] affects the expression of GCK mRNA] (PMID 17585979)
- [Acetaminophen co-treated with amlexanox] affects the expression of GCLC mRNA (PMID 31697998)
- [Acetaminophen co-treated with amlexanox co-treated with dorsomorphin] affects the expression of GCLC mRNA (PMID 31697998)
- [Acetaminophen co-treated with Tobacco Smoke Pollution] results in increased expression of GCLC mRNA (PMID 26452297)
- Acetaminophen promotes the reaction [1-(2-cyano-3,12-dioxooleana-1,9-dien-28-oyl) imidazole results in increased expression of GCLC mRNA] (PMID 19371629)
- Acetaminophen promotes the reaction [Mifepristone results in increased activity of [GCLC protein binds to GCLM protein]] (PMID 16840778)
- Acetaminophen promotes the reaction [SHP gene mutant form results in increased expression of GCLC mRNA] (PMID 37792503)
- [Acetaminophen results in increased activity of and results in increased localization of NFE2L2 protein] which results in increased expression of GCLC mRNA (PMID 15122755)
- Acetylcysteine inhibits the reaction [Acetaminophen results in increased expression of GCLC mRNA] (PMID 37598316)
- andrographolide inhibits the reaction [Acetaminophen results in decreased expression of GCLC mRNA] (PMID 29355602)
- [GCLC protein binds to GCLM protein] which results in decreased susceptibility to Acetaminophen (PMID 16840778)
- GCLC protein results in decreased susceptibility to Acetaminophen (PMID 18642143, 24661219)
- [IL4 gene mutant form results in increased susceptibility to Acetaminophen] which affects the expression of GCLC mRNA (PMID 22107450)
- [IL4 gene mutant form results in increased susceptibility to Acetaminophen] which results in decreased expression of GCLC protein (PMID 22107450)
- NFE2L2 protein affects the reaction [[Acetaminophen co-treated with 1-(2-cyano-3,12-dioxooleana-1,9-dien-28-oyl) imidazole] results in increased expression of GCLC mRNA] (PMID 19371629)
- NFE2L2 protein affects the reaction [Acetaminophen results in increased expression of GCLC mRNA] (PMID 17935745, 19371629)
- NFE2L2 protein affects the reaction [Acetaminophen results in increased expression of GCLC protein] (PMID 17935745)
- OGT gene mutant form promotes the reaction [Acetaminophen results in increased expression of GCLC mRNA] (PMID 29325178)
- Prazosin inhibits the reaction [Acetaminophen results in increased expression of GCLC mRNA] (PMID 18071297)
- SHP gene mutant form promotes the reaction [Acetaminophen results in increased expression of GCLC mRNA] (PMID 37792503)
- SHP gene mutant form promotes the reaction [Acetaminophen results in increased expression of GCLC protein] (PMID 37792503)
- SIRT1 affects the reaction [Acetaminophen results in increased expression of GCLC mRNA] (PMID 31077331)
- [sulforaphane co-treated with Acetaminophen] results in increased expression of GCLC mRNA (PMID 37598316)
- sulforaphane inhibits the reaction [Acetaminophen results in decreased expression of GCLC mRNA] (PMID 25818464)
- TGFB1 protein inhibits the reaction [Acetaminophen results in increased expression of GCLC protein] (PMID 34390818)
- [Acetaminophen co-treated with amlexanox co-treated with dorsomorphin] affects the expression of GCLM mRNA (PMID 31697998)
- [Acetylcysteine co-treated with Acetaminophen] results in decreased expression of GCLM mRNA (PMID 37598316)
- andrographolide inhibits the reaction [Acetaminophen results in decreased expression of GCLM mRNA] (PMID 29355602)
- GCLM protein affects the susceptibility to Acetaminophen (PMID 17584759)
- GCLM protein results in decreased susceptibility to Acetaminophen (PMID 18642143)
- OGT gene mutant form promotes the reaction [Acetaminophen results in increased expression of GCLM mRNA] (PMID 29325178)
- SHP gene mutant form promotes the reaction [Acetaminophen results in increased expression of GCLM mRNA] (PMID 37792503)
- SHP gene mutant form promotes the reaction [Acetaminophen results in increased expression of GCLM protein] (PMID 37792503)
- sodium boranocarbonate affects the reaction [Acetaminophen results in decreased expression of GCLM mRNA] (PMID 30273691)
- sulforaphane inhibits the reaction [Acetaminophen results in decreased expression of GCLM mRNA] (PMID 25818464)
- [Clofibrate co-treated with Acetaminophen] affects the expression of GDF15 mRNA (PMID 17585979)
- PPARA affects the reaction [[Clofibrate co-treated with Acetaminophen] affects the expression of GDF15 mRNA] (PMID 17585979)
- [Clofibrate co-treated with Acetaminophen] affects the expression of GDPD5 mRNA (PMID 17585979)
- PPARA affects the reaction [[Clofibrate co-treated with Acetaminophen] affects the expression of GDPD5 mRNA] (PMID 17585979)
- [Clofibrate co-treated with Acetaminophen] affects the expression of GFAP mRNA (PMID 17585979)
- PPARA affects the reaction [[Clofibrate co-treated with Acetaminophen] affects the expression of GFAP mRNA] (PMID 17585979)
- GHR gene mutant form results in increased susceptibility to Acetaminophen (PMID 16713617)
- GHRHR gene mutant form results in decreased susceptibility to Acetaminophen (PMID 17521389)
- GHRHR protein affects the reaction [NR1I2 protein affects the susceptibility to Acetaminophen] (PMID 17521389)
- GHRHR protein affects the reaction [NR1I3 protein affects the susceptibility to Acetaminophen] (PMID 17521389)
- PANX1 gene mutant form inhibits the reaction [Acetaminophen results in increased expression of GIMD1 mRNA] (PMID 29246445)
- Acetaminophen results in increased expression of and results in increased phosphorylation of GJA1 protein (PMID 26912412)
- GJA1 protein affects the susceptibility to Acetaminophen (PMID 26912412)
- [GJA1 protein affects the susceptibility to Acetaminophen] which affects the secretion of IFNG protein (PMID 26912412)
- [GJA1 protein affects the susceptibility to Acetaminophen] which affects the secretion of IL10 protein (PMID 26912412)
- [GJA1 protein affects the susceptibility to Acetaminophen] which affects the secretion of IL1B protein (PMID 26912412)
- [GJA1 protein affects the susceptibility to Acetaminophen] which affects the secretion of TNF protein (PMID 26912412)
- PANX1 gene mutant form inhibits the reaction [Acetaminophen results in increased expression of GLA mRNA] (PMID 29246445)
- PANX1 gene mutant form inhibits the reaction [Acetaminophen results in decreased expression of GLNS-PS1 mRNA] (PMID 29246445)
- [Clofibrate co-treated with Acetaminophen] affects the expression of GLUL mRNA (PMID 17585979)
- PPARA affects the reaction [[Clofibrate co-treated with Acetaminophen] affects the expression of GLUL mRNA] (PMID 17585979)
- [Clofibrate co-treated with Acetaminophen] affects the expression of GM2A mRNA (PMID 17585979)
- PPARA affects the reaction [[Clofibrate co-treated with Acetaminophen] affects the expression of GM2A mRNA] (PMID 17585979)
- PANX1 gene mutant form inhibits the reaction [Acetaminophen results in increased expression of GMPPA mRNA] (PMID 29246445)
- MAP3K5 protein affects the reaction [Acetaminophen results in increased expression of GNAL mRNA] (PMID 18700144)
- [Clofibrate co-treated with Acetaminophen] affects the expression of GNAT2 mRNA (PMID 17585979)
- PPARA affects the reaction [[Clofibrate co-treated with Acetaminophen] affects the expression of GNAT2 mRNA] (PMID 17585979)
- [Clofibrate co-treated with Acetaminophen] affects the expression of GNE mRNA (PMID 17585979)
- PPARA affects the reaction [[Clofibrate co-treated with Acetaminophen] affects the expression of GNE mRNA] (PMID 17585979)
- [Clofibrate co-treated with Acetaminophen] affects the expression of GNL3 mRNA (PMID 17585979)
- PPARA affects the reaction [[Clofibrate co-treated with Acetaminophen] affects the expression of GNL3 mRNA] (PMID 17585979)
- [Clofibrate co-treated with Acetaminophen] affects the expression of GNMT mRNA (PMID 17585979)
- PANX1 gene mutant form inhibits the reaction [Acetaminophen results in decreased expression of GNMT mRNA] (PMID 29246445)
- PPARA affects the reaction [[Clofibrate co-treated with Acetaminophen] affects the expression of GNMT mRNA] (PMID 17585979)
- PANX1 gene mutant form inhibits the reaction [Acetaminophen results in increased expression of GOLM1 mRNA] (PMID 29246445)
- [Clofibrate co-treated with Acetaminophen] affects the expression of GOSR2 mRNA (PMID 17585979)
- PPARA affects the reaction [[Clofibrate co-treated with Acetaminophen] affects the expression of GOSR2 mRNA] (PMID 17585979)
- Acetaminophen results in increased expression of and results in increased secretion of GOT1 protein (PMID 28412881)
- magnolin affects the reaction [Acetaminophen results in increased expression of GOT1 protein] (PMID 39952301)
- naringin inhibits the reaction [Acetaminophen results in increased secretion of GOT1 protein] (PMID 35166444)
- Saint John's wort extract promotes the reaction [Acetaminophen results in increased secretion of GOT1 protein] (PMID 36073954)
- sappanone A inhibits the reaction [Acetaminophen results in increased activity of GOT1 protein] (PMID 36126895)
- SLC10A1 protein promotes the reaction [Acetaminophen results in increased expression of GOT1 protein] (PMID 39947258)
- PANX1 gene mutant form inhibits the reaction [Acetaminophen results in decreased expression of GPCPD1 mRNA] (PMID 29246445)
- [Clofibrate co-treated with Acetaminophen] affects the expression of GPD1 mRNA (PMID 17585979)
- PPARA affects the reaction [[Clofibrate co-treated with Acetaminophen] affects the expression of GPD1 mRNA] (PMID 17585979)
- [Clofibrate co-treated with Acetaminophen] affects the expression of GPD2 mRNA (PMID 17585979)
- PPARA affects the reaction [[Clofibrate co-treated with Acetaminophen] affects the expression of GPD2 mRNA] (PMID 17585979)
- [Clofibrate co-treated with Acetaminophen] affects the expression of GPLD1 mRNA (PMID 17585979)
- PANX1 gene mutant form inhibits the reaction [Acetaminophen results in decreased expression of GPLD1 mRNA] (PMID 29246445)
- PPARA affects the reaction [[Clofibrate co-treated with Acetaminophen] affects the expression of GPLD1 mRNA] (PMID 17585979)
- 1-aminobenzotriazole inhibits the reaction [Acetaminophen results in increased activity of GPT protein] (PMID 36227364)
- 1-aminobenzotriazole inhibits the reaction [Acetaminophen results in increased expression of GPT protein] (PMID 38825056)
- 2,4,6-trihydroxyacetophenone inhibits the reaction [Acetaminophen results in increased activity of GPT protein] (PMID 30287234)
- 3-(4-chlorophenyl)-3-(2-(dimethylamino)ethyl)isochroman-1-one inhibits the reaction [SB 657510 inhibits the reaction [Acetaminophen results in increased expression of GPT protein]] (PMID 26176337)
- (4-(((2-(3-fluoro-4-(trifluoromethyl)phenyl)-4-methyl-1,3-thiazol-5-yl)methyl)sulfanyl)-2-methylphenoxy)acetic acid inhibits the reaction [Acetaminophen results in increased activity of GPT protein] (PMID 39617257)
- Acetaminophen results in increased expression of and results in increased secretion of and results in increased activity of GPT protein (PMID 27562556)
- Acetylcysteine inhibits the reaction [Acetaminophen results in increased activity of GPT protein] (PMID 27720869, 28435131, 37598316)
- Acetylcysteine inhibits the reaction [Acetaminophen results in increased expression of GPT protein] (PMID 23375450, 30423402, 37458150)
- acetylleucyl-leucyl-norleucinal inhibits the reaction [Acetaminophen results in increased activity of GPT protein] (PMID 35713544)
- allicin inhibits the reaction [Acetaminophen results in increased expression of GPT protein] (PMID 32040233)
- allyl methyl disulfide inhibits the reaction [Acetaminophen results in increased activity of GPT protein] (PMID 26969520)
- amlexanox inhibits the reaction [Acetaminophen results in increased expression of GPT protein] (PMID 31697998)
- Betaine inhibits the reaction [Acetaminophen results in increased activity of GPT protein] (PMID 32081044)
- caffeic acid inhibits the reaction [Acetaminophen results in increased activity of GPT protein] (PMID 27720869)
- calpeptin inhibits the reaction [Acetaminophen results in increased activity of GPT protein] (PMID 35713544)
- carfilzomib inhibits the reaction [Acetaminophen results in increased activity of GPT protein] (PMID 27900802)
- celastrol inhibits the reaction [Acetaminophen results in increased activity of GPT protein] (PMID 28435131)
- Celecoxib promotes the reaction [Acetaminophen results in increased expression of GPT protein] (PMID 31444509)
- Chloroquine inhibits the reaction [coenzyme Q10 inhibits the reaction [Acetaminophen results in increased activity of GPT protein]] (PMID 33271250)
- Chloroquine promotes the reaction [Acetaminophen results in increased activity of GPT protein] (PMID 33271250)
- Clodronic Acid inhibits the reaction [Acetaminophen results in increased expression of GPT protein] (PMID 38825056)
- Clodronic Acid promotes the reaction [Acetaminophen results in increased activity of GPT protein] (PMID 34724096)
- coenzyme Q10 inhibits the reaction [Acetaminophen results in increased activity of GPT protein] (PMID 33271250)
- [coomassie Brilliant Blue co-treated with celastrol] inhibits the reaction [Acetaminophen results in increased activity of GPT protein] (PMID 28435131)
- coomassie Brilliant Blue inhibits the reaction [Acetaminophen results in increased activity of GPT protein] (PMID 28435131)
- Curcumin metabolite inhibits the reaction [Acetaminophen results in increased expression of GPT protein] (PMID 30423402)
- Deferoxamine inhibits the reaction [Acetaminophen results in increased expression of GPT protein] (PMID 39367970)
- [Dexamethasone co-treated with Acetaminophen] results in increased expression of GPT protein (PMID 28088388)
- Dexamethasone inhibits the reaction [Acetaminophen results in increased expression of GPT protein] (PMID 28088388)
- diacetyldichlorofluorescein inhibits the reaction [Acetaminophen results in increased expression of GPT protein] (PMID 38825056)
- Dinoprostone inhibits the reaction [Acetaminophen results in increased expression of GPT protein] (PMID 31444509)
- dorsomorphin inhibits the reaction [amlexanox inhibits the reaction [Acetaminophen results in increased expression of GPT protein]] (PMID 31697998)
- Farnesol inhibits the reaction [Acetaminophen results in increased expression of GPT protein] (PMID 37458150)
- Fomepizole inhibits the reaction [Acetaminophen results in increased activity of GPT protein] (PMID 29739258, 38042273, 38551724)
- Fomepizole inhibits the reaction [leupeptin promotes the reaction [Acetaminophen results in increased activity of GPT protein]] (PMID 33458793)
- Guanabenz inhibits the reaction [Acetaminophen results in increased activity of GPT protein] (PMID 31524377)
- hyperoside inhibits the reaction [Acetaminophen results in increased activity of GPT protein] (PMID 26772156)
- IL22 protein promotes the reaction [Acetylcysteine inhibits the reaction [Acetaminophen results in increased expression of GPT protein]] (PMID 23375450)
- [IL33 protein affects the susceptibility to Acetaminophen] which affects the expression of GPT protein (PMID 33887374)
- Irbesartan inhibits the reaction [Acetaminophen results in increased expression of GPT protein] (PMID 31967706)
- leupeptin promotes the reaction [Acetaminophen results in increased activity of GPT protein] (PMID 33458793)
- magnolin affects the reaction [Acetaminophen results in increased expression of GPT protein] (PMID 39952301)
- Metformin inhibits the reaction [Acetaminophen results in increased expression of and results in increased secretion of and results in increased activity of GPT protein] (PMID 27562556)
- N-Acetylcysteinamide inhibits the reaction [Acetaminophen results in increased activity of GPT protein] (PMID 26602168)
- naringin inhibits the reaction [Acetaminophen results in increased secretion of GPT protein] (PMID 35166444)
- necrostatin-1 inhibits the reaction [Acetaminophen results in increased activity of GPT protein] (PMID 33021112)
- necrostatin-1 inhibits the reaction [Acetaminophen results in increased expression of GPT protein] (PMID 24440347)
- NR0B2 protein affects the reaction [Acetaminophen results in increased expression of GPT protein] (PMID 29943110)
- P2RX1 protein affects the reaction [Acetaminophen results in increased expression of GPT protein] (PMID 37046119)
- PANX1 protein modified form affects the reaction [Acetaminophen results in increased expression of GPT protein] (PMID 27826632)
- PDK4 protein affects the reaction [Acetaminophen results in increased activity of GPT protein] (PMID 31809757)
- Phloretin inhibits the reaction [Acetaminophen results in increased activity of GPT protein] (PMID 30287234)
- pirfenidone inhibits the reaction [Acetaminophen results in increased expression of GPT protein] (PMID 34890640)
- Plant Extracts inhibits the reaction [Acetaminophen results in increased activity of GPT protein] (PMID 32677766)
- PTGES2 protein affects the reaction [Celecoxib promotes the reaction [Acetaminophen results in increased expression of GPT protein]] (PMID 31444509)
- PTGES2 protein promotes the reaction [Acetaminophen results in increased expression of GPT protein] (PMID 31444509)
- Rifampin inhibits the reaction [Acetaminophen results in increased expression of GPT protein] (PMID 31678598)
- RWJ 800088 inhibits the reaction [Acetaminophen results in increased activity of GPT protein] (PMID 38551724)
- Saint John's wort extract promotes the reaction [Acetaminophen results in increased secretion of GPT protein] (PMID 36073954)
- sappanone A inhibits the reaction [Acetaminophen results in increased activity of GPT protein] (PMID 36126895)
- SB 225002 promotes the reaction [Acetaminophen results in increased activity of GPT protein] (PMID 34724096)
- SB 657510 inhibits the reaction [Acetaminophen results in increased expression of GPT protein] (PMID 26176337)
- SESN2 protein inhibits the reaction [Acetaminophen results in decreased expression of GPT protein] (PMID 28209544)
- SLC10A1 protein promotes the reaction [Acetaminophen results in increased expression of GPT protein] (PMID 39947258)
- sodium boranocarbonate inhibits the reaction [Acetaminophen results in increased activity of GPT protein] (PMID 30273691)
- SRT1720 inhibits the reaction [Acetaminophen results in increased activity of GPT protein] (PMID 28827156)
- sulforaphane inhibits the reaction [Acetaminophen results in increased activity of GPT protein] (PMID 37598316)
- tetrahydrocurcumin inhibits the reaction [Acetaminophen results in increased expression of GPT protein] (PMID 30423402)
- vadimezan affects the reaction [P2RX1 protein affects the reaction [Acetaminophen results in increased expression of GPT protein]] (PMID 37046119)
- Carnosine inhibits the reaction [Acetaminophen results in decreased expression of GPX1 mRNA] (PMID 19799668)
- coenzyme Q10 promotes the reaction [Acetaminophen results in increased expression of GPX1 mRNA] (PMID 33271250)
- GPX1 protein affects the reaction [Acetaminophen results in decreased abundance of Glutathione] (PMID 16636302)
- GPX1 protein affects the susceptibility to Acetaminophen (PMID 16636302)
- [GPX1 protein co-treated with SOD1 protein] affects the reaction [Acetaminophen results in decreased abundance of Glutathione] (PMID 16636302)
- [GPX1 protein co-treated with SOD1 protein] affects the susceptibility to Acetaminophen (PMID 16636302)
- GPX1 results in decreased susceptibility to Acetaminophen (PMID 16831125)
- PANX1 gene mutant form inhibits the reaction [Acetaminophen results in decreased expression of GPX1 mRNA] (PMID 29246445)
- SIRT1 affects the reaction [Acetaminophen results in increased expression of GPX1 mRNA] (PMID 31077331)
- [Clofibrate co-treated with Acetaminophen] affects the expression of GRHPR mRNA (PMID 17585979)
- PPARA affects the reaction [[Clofibrate co-treated with Acetaminophen] affects the expression of GRHPR mRNA] (PMID 17585979)
- PANX1 gene mutant form inhibits the reaction [Acetaminophen results in increased expression of GRK5 mRNA] (PMID 29246445)
- coenzyme Q10 promotes the reaction [Acetaminophen results in increased phosphorylation of GSK3B protein] (PMID 34668565)
- GSTM1 gene mutant form inhibits the reaction [Acetaminophen results in increased phosphorylation of GSK3B protein] (PMID 22687999)
- PRKN gene mutant form affects the reaction [Acetaminophen results in increased phosphorylation of GSK3B protein] (PMID 25752611)
- Acetylcarnitine inhibits the reaction [Acetaminophen results in decreased expression of GSR protein] (PMID 26265018)
- Acetylcysteine inhibits the reaction [Acetaminophen results in decreased activity of GSR protein] (PMID 37458150)
- Biflavonoids inhibits the reaction [Acetaminophen results in decreased activity of GSR protein] (PMID 27161652)
- Farnesol inhibits the reaction [Acetaminophen results in decreased activity of GSR protein] (PMID 37458150)
- N-Acetylcysteinamide inhibits the reaction [Acetaminophen results in decreased activity of GSR protein] (PMID 26602168)
- OGT gene mutant form promotes the reaction [Acetaminophen results in increased expression of GSR mRNA] (PMID 29325178)
- Rosiglitazone inhibits the reaction [Acetaminophen results in decreased activity of GSR protein] (PMID 27866976)
- S-Adenosylmethionine inhibits the reaction [Acetaminophen results in decreased activity of GSR protein] (PMID 22683606)
- [Clofibrate co-treated with Acetaminophen] affects the expression of GSS mRNA (PMID 17585979)
- PPARA affects the reaction [[Clofibrate co-treated with Acetaminophen] affects the expression of GSS mRNA] (PMID 17585979)
- Acetaminophen results in increased expression of and results in increased secretion of GSTA1 protein (PMID 28412881)
- Saint John's wort extract inhibits the reaction [Acetaminophen results in decreased expression of GSTA1 protein] (PMID 36073954)
- [Clofibrate co-treated with Acetaminophen] affects the expression of GSTK1 mRNA (PMID 17585979)
- PPARA affects the reaction [[Clofibrate co-treated with Acetaminophen] affects the expression of GSTK1 mRNA] (PMID 17585979)
- GSTM1 gene mutant form inhibits the reaction [Acetaminophen results in increased phosphorylation of MAP2K4 protein] (PMID 22687999)
- GSTM1 results in increased susceptibility to Acetaminophen (PMID 22687999)
- [Clofibrate co-treated with Acetaminophen] affects the expression of GSTM2 mRNA (PMID 17585979)
- PPARA affects the reaction [[Clofibrate co-treated with Acetaminophen] affects the expression of GSTM2 mRNA] (PMID 17585979)
- [Clofibrate co-treated with Acetaminophen] affects the expression of GSTP1 mRNA (PMID 17585979)
- PPARA affects the reaction [[Clofibrate co-treated with Acetaminophen] affects the expression of GSTP1 mRNA] (PMID 17585979)
- SLC13A1 protein affects the reaction [Acetaminophen results in increased expression of GSTP1 mRNA] (PMID 16729303)
